3,5,7,9,11,13,15-Heptaoxo-hexadecanoyl-[acp] (cpd13411) in ModelSEED biochemistry

formula C16H17O8RS, charge 0, mass 370.0; SMILES *SC(=O)CC(=O)CC(=O)CC(=O)CC(=O)CC(=O)CC(=O)CC(C)=O

KEGG C12348

Formed in:
- Acetyl-CoA + 7 Malonyl-CoA <=> 7 CoA + 7 CO2 + 3,5,7,9,11,13,15-Heptaoxo-hexadecanoyl-[acp] (rxn07125, EC 2.3.1.-)
- 8 H+ + 8 Malonyl-CoA + ACP <=> 8 CoA + 8 CO2 + 3,5,7,9,11,13,15-Heptaoxo-hexadecanoyl-[acp] (rxn16118, EC 2.3.1.-)
- Acetyl-CoA + 7 Malonyl-CoA + ACP <=> 7 CoA + 7 CO2 + 3,5,7,9,11,13,15-Heptaoxo-hexadecanoyl-[acp] (rxn39739)
Consumed in:
- NADH + H+ + 3,5,7,9,11,13,15-Heptaoxo-hexadecanoyl-[acp] <=> NAD + 3,5,7,11,13,15-Heptaoxo-9-hydroxy-hexadecanoyl-[acp] (rxn07128)
- 3,5,7,9,11,13,15-Heptaoxo-hexadecanoyl-[acp] <=> H+ + 7,9,12-Octaketide intermediate 1 (rxn16119)